dimethylstilbestrol
organism not stated, Comparative Toxicogenomics Database, MeSH C100172

Dimethylstilbestrol binds to protein:
- AR (PMID 25349334)
